Secondary Metabolites: Shikimate Pathway

Organism: Pseudomonas aeruginosa PAO1
Source: PAMDB

Proteins
3-dehydroquinate synthase (aroB, PA5038); Shikimate dehydrogenase (aroE, PA0025)

Metabolites
D-Erythrose 4-phosphate; Phosphate; Water; NADP; NADPH; Shikimic acid; Phosphoenolpyruvic acid; Hydrogen Ion; 3-Dehydroquinate